Equation: (2S)-2-[5-amino-1-(5-phospho-beta-D-ribosyl)imidazole-4-carboxamido]succinate = 5-amino-1-(5-phospho-beta-D-ribosyl)imidazole-4-carboxamide + fumarate
Left side:
- (2S)-2-[5-amino-1-(5-phospho-beta-D-ribosyl)imidazole-4-carboxamido]succinate [SAICAR(4−)]: CHEBI:58443; formula C13H15N4O12P, charge -4; SMILES Nc1c(C(=O)N[C@@H](CC(=O)[O-])C(=O)[O-])ncn1[C@@H]1O[C@H](COP(=O)([O-])[O-])[C@@H](O)[C@H]1O
Right side:
- 5-amino-1-(5-phospho-beta-D-ribosyl)imidazole-4-carboxamide [5-amino-1-(5-phospho-D-ribosyl)imidazole-4-carboxamide(2−)]: CHEBI:58475; formula C9H13N4O8P, charge -2; SMILES NC(=O)c1ncn([C@@H]2O[C@H](COP(=O)([O-])[O-])[C@@H](O)[C@H]2O)c1N
- fumarate [fumarate(2−)]: CHEBI:29806; formula C4H2O4, charge -2; SMILES O=C([O-])/C=C/C(=O)[O-]
Reaction SMILES (left to right): [H][C@]1(COP(=O)([O-])[O-])O[C@@]([H])(N2C=NC(C(=O)N[C@@H](CC(=O)[O-])C(=O)[O-])=C2N)[C@H](O)[C@@H]1O>>[H][C@]1(COP(=O)([O-])[O-])O[C@@]([H])(N2C=NC(C(N)=O)=C2N)[C@H](O)[C@@H]1O.O=C([O-])/C=C/C(=O)[O-]
Status: approved, chemically balanced.

Enzymes curated in Swiss-Prot (47 proteins, 47 organisms):
- Bacillus subtilis (strain 168): purB (P12047; physiological direction left-to-right; experimental; PMID:15182182)
- Homo sapiens (Human): ADSL (P30566; experimental; PMID:16973378, PMID:22812634)
- Aquifex aeolicus (strain VF5): purB (O66856; physiological direction left-to-right; by similarity)
- Archaeoglobus fulgidus (strain ATCC 49558 / DSM 4304 / JCM 9628 / NBRC 100126 / VC-16): purB (O28041; physiological direction left-to-right; by similarity)
- Bos taurus (Bovine): ADSL (A3KN12; by similarity)
- Buchnera aphidicola subsp. Acyrthosiphon pisum (strain APS) (Acyrthosiphon pisum symbiotic bacterium): purB (P57351; physiological direction left-to-right; by similarity)
- Buchnera aphidicola subsp. Baizongia pistaciae (strain Bp): purB (Q89AM3; physiological direction left-to-right; by similarity)
- Buchnera aphidicola subsp. Schizaphis graminum (strain Sg): purB (Q8K9Q7; physiological direction left-to-right; by similarity)
- Caenorhabditis briggsae: adsl-1 (Q60Q90)
- Caenorhabditis elegans: adsl-1 (Q21774)
- Deinococcus radiodurans (strain ATCC 13939 / DSM 20539 / JCM 16871 / CCUG 27074 / LMG 4051 / NBRC 15346 / NCIMB 9279 / VKM B-1422 / R1): purB (Q9RSE6; physiological direction left-to-right; by similarity)
- Dictyostelium discoideum (Social amoeba): purB (Q54J34)
- Escherichia coli (strain K12): purB (P0AB89; physiological direction left-to-right; curator inference; PMID:17531264)
- Escherichia coli O6:H1 (strain CFT073 / ATCC 700928 / UPEC): purB (P0AB90; physiological direction left-to-right; by similarity)
- Gallus gallus (Chicken): ADSL (P21265; by similarity)
- Haemophilus influenzae (strain ATCC 51907 / DSM 11121 / KW20 / Rd): purB (P44797; physiological direction left-to-right; by similarity)
- Helicobacter pylori (strain ATCC 700392 / 26695) (Campylobacter pylori): purB (P56468; physiological direction left-to-right; by similarity)
- Helicobacter pylori (strain J99 / ATCC 700824) (Campylobacter pylori J99): purB (Q9ZKA2; physiological direction left-to-right; by similarity)
- Legionella pneumophila (strain Corby): purB (A5IGB3; physiological direction left-to-right; by similarity)
- Legionella pneumophila subsp. pneumophila (strain Philadelphia 1 / ATCC 33152 / DSM 7513): purB (Q5ZXD1; physiological direction left-to-right; by similarity)
- Macaca fascicularis (Crab-eating macaque) (Cynomolgus monkey): ADSL (Q8HXY5; by similarity)
- Methanocaldococcus jannaschii (strain ATCC 43067 / DSM 2661 / JAL-1 / JCM 10045 / NBRC 100440) (Methanococcus jannaschii): purB (Q58339; physiological direction left-to-right; by similarity)
- Methanothermobacter thermautotrophicus (strain ATCC 29096 / DSM 1053 / JCM 10044 / NBRC 100330 / Delta H) (Methanobacterium thermoautotrophicum): purB (O27580; physiological direction left-to-right; by similarity)
- Mus musculus (Mouse): Adsl (P54822; by similarity)
- Pseudomonas aeruginosa (strain ATCC 15692 / DSM 22644 / CIP 104116 / JCM 14847 / LMG 12228 / 1C / PRS 101 / PAO1): purB (Q9I0K9; physiological direction left-to-right; by similarity)
- Pyrococcus abyssi (strain GE5 / Orsay): purB (Q9UZ99; physiological direction left-to-right; by similarity)
- Pyrococcus horikoshii (strain ATCC 700860 / DSM 12428 / JCM 9974 / NBRC 100139 / OT-3): purB (O58582; physiological direction left-to-right; by similarity)
- Saccharomyces cerevisiae (strain ATCC 204508 / S288c) (Baker's yeast): ADE13 (Q05911)
- Schizosaccharomyces pombe (strain 972 / ATCC 24843) (Fission yeast): ade8 (O60105)
- Spiroplasma citri: purB (P52201; physiological direction left-to-right; by similarity)
- Staphylococcus aureus (strain COL): purB (Q5HEL4; physiological direction left-to-right; by similarity)
- Staphylococcus aureus (strain MRSA252): purB (Q6GFE9; physiological direction left-to-right; by similarity)
- Staphylococcus aureus (strain MSSA476): purB (Q6G825; physiological direction left-to-right; by similarity)
- Staphylococcus aureus (strain MW2): purB (Q7A0G9; physiological direction left-to-right; by similarity)
- Staphylococcus aureus (strain Mu50 / ATCC 700699): purB (Q99SX9; physiological direction left-to-right; by similarity)
- Staphylococcus aureus (strain N315): purB (Q7A4Q3; physiological direction left-to-right; by similarity)
- Staphylococcus aureus (strain NCTC 8325 / PS 47): purB (Q2G2S0; physiological direction left-to-right; by similarity)
- Staphylococcus aureus (strain USA300): purB (Q2FFI7; physiological direction left-to-right; by similarity)
- Staphylococcus aureus (strain bovine RF122 / ET3-1): purB (Q2YU66; physiological direction left-to-right; by similarity)
- Staphylococcus epidermidis (strain ATCC 12228 / FDA PCI 1200): purB (Q8CRT6; physiological direction left-to-right; by similarity)
- Staphylococcus epidermidis (strain ATCC 35984 / DSM 28319 / BCRC 17069 / CCUG 31568 / BM 3577 / RP62A): purB (Q5HN26; physiological direction left-to-right; by similarity)
- Staphylococcus haemolyticus (strain JCSC1435): purB (Q4L7M3; physiological direction left-to-right; by similarity)
- Staphylococcus saprophyticus subsp. saprophyticus (strain ATCC 15305 / DSM 20229 / NCIMB 8711 / NCTC 7292 / S-41): purB (Q49YV3; physiological direction left-to-right; by similarity)
- Streptococcus mutans serotype c (strain ATCC 700610 / UA159): purB (P72478; physiological direction left-to-right; by similarity)
- Synechocystis sp. (strain ATCC 27184 / PCC 6803 / Kazusa): purB (P74384; physiological direction left-to-right; by similarity)
- Thermotoga maritima (strain ATCC 43589 / DSM 3109 / JCM 10099 / NBRC 100826 / MSB8): purB (Q9X0I0; physiological direction left-to-right; by similarity)
- Vibrio cholerae serotype O1 (strain ATCC 39541 / Classical Ogawa 395 / O395): purB (A0A0H3AL67; physiological direction left-to-right; by similarity)

Literature: PMID:17531264, PMID:22812634, PMID:18469177, PMID:15182182, PMID:16973378, PMID:6630197, PMID:1729205, PMID:19111634

Enzyme classification: EC 4.3.2.2, adenylosuccinate lyase
Gene Ontology function: GO:0070626 (S)-2-(5-amino-1-(5-phospho-D-ribosyl)imidazole-4-carboxamido) succinate lyase (fumarate-forming) activity
Cross-references: EcoCyc AICARSYN-RXN; Reactome R-HSA-73800.4; MetaCyc AICARSYN-RXN; KEGG R04559
Rhea entry RHEA:23920.
